fat-4, Protein FAT-4 (Caenorhabditis elegans)

Lipid-related gene in the LIPID MAPS Proteome Database (LMP007827). Gene ID 177819. UniProt G5EG11.

Synonyms: CELE_T13F2.1
Alternate names: Protein FAT-4
EC Number: 1.14.19.-
Function: Catalyzes the desaturation of dihomo-gamma-linoleic acid (DHGLA) (20:3n-6) to generate arachidonic acid (20:4n-6). Also acts on a number of other substrates, including fatty acids that do not contain a double bond at the 8 position. {ECO:0000269 PubMed:11972048, ECO:0000269 PubMed:9845325, ECO:0000269 PubMed:9917342}.
Pathway: Lipid metabolism; polyunsaturated fatty acid biosynthesis. {ECO:0000269 PubMed:11972048, ECO:0000269 PubMed:9845325, ECO:0000269 PubMed:9917342}.
Similarity: Belongs to the fatty acid desaturase family. {ECO:0000305}.
Similarity: Contains 1 cytochrome b5 heme-binding domain. {ECO:0000305}.
Subcellular Location: Membrane {ECO:0000305}; Multi-pass membrane protein {ECO:0000305}.
Reactome pathways: alpha-linolenic acid (ALA) metabolism; alpha-linolenic (omega3) and linoleic (omega6) acid metabolism; Linoleic acid (LA) metabolism; PPARA activates gene expression
GO function: heme binding (IEA); iron ion binding (IEA); stearoyl-CoA 9-desaturase activity (IDA)
GO process: unsaturated fatty acid biosynthetic process (IMP)
GO component: integral component of membrane (IEA)
Domains: Cytochrome b5-like heme/steroid binding domain; Fatty acid desaturase, type 1; Fatty acid/sphingolipid desaturase